Enzyme class EC 1.97.1.-: Oxidoreductases > Other oxidoreductases > Other oxidoreductases

Members:

- EC 1.97.1.1: chlorate reductase. chlorate + AH2 = chlorite + A + H2O
- EC 1.97.1.2: pyrogallol hydroxytransferase. 1,2,3,5-tetrahydroxybenzene + 1,2,3-trihydroxybenzene = 1,2,3,5-tetrahydroxybenzene + 1,3,5-trihydroxybenzene
- EC 1.97.1.3: Transferred entry: 1.12.98.4 (sulfhydrogenase)
- EC 1.97.1.4: [formate-C-acetyltransferase]-activating enzyme. glycyl-[formate C-acetyltransferase] + reduced [flavodoxin] + S-adenosyl-L-methionine = glycin-2-yl radical-[formate C-acetyltransferase] + semiquinone [flavodoxin] + 5'-deoxyadenosine + L-methionine + H(+)
- EC 1.97.1.5: Transferred entry: 1.20.4.1 (arsenate reductase (glutathione/glutaredoxin))
- EC 1.97.1.6: Transferred entry: 1.20.99.1 (arsenate reductase (donor))
- EC 1.97.1.7: Transferred entry: 1.20.4.2 (methylarsonate reductase)
- EC 1.97.1.8: Transferred entry: 1.21.99.5 (tetrachloroethene reductive dehalogenase)
- EC 1.97.1.9: selenate reductase (cytochrome c). (1) selenite + A + H2O = selenate + AH2. (2) selenite + 2 Fe(III)-[cytochrome c] + H2O = 2 Fe(II)-[cytochrome] + selenate + 2 H(+)
- EC 1.97.1.10: Transferred entry: 1.21.99.4 (thyroxine 5'-deiodinase)
- EC 1.97.1.11: Transferred entry: 1.21.99.3 (thyroxine 5-deiodinase)
- EC 1.97.1.12: photosystem I. reduced [plastocyanin] + hnu + oxidized [2Fe-2S]-[ferredoxin] = oxidized [plastocyanin] + reduced [2Fe-2S]-[ferredoxin]
- EC 1.97.1.13: aliphatic sulfonate oxidoreductase. an aliphatic sulfonate + 4 oxidized [4Fe-4S]-[ferredoxin] + 2 H2O = 4 reduced [4Fe-4S]-[ferredoxin] + a carboxylate + sulfite + 6 H(+)
- EC 1.97.1.14: selenate reductase (quinol). selenite + a quinone + H2O = selenate + a quinol
- EC 1.97.1.15: 2-(all-trans-polyprenyl)phenol 6-hydroxylase (prephenate). (1) a 2-(all-trans-polyprenyl)phenol + prephenate + A + H(+) = a 3-(all-trans-polyprenyl)benzene-1,2-diol + 3-phenylpyruvate + AH2 + CO2. (2) a 2-methoxy-6-(all-trans-polyprenyl)phenol + prephenate + A + H(+) = a 2-methoxy-6-(all-trans-polyprenyl)benzene-1,4-diol + 3-phenylpyruvate + AH2 + CO2. (3) a 5-methoxy-2-methyl-3-(all-trans-polyprenyl)benzene-1,4-diol + prephenate + A + H(+) = a 3-demethylubiquinol + 3-phenylpyruvate + AH2 + CO2
